Ortholog: tentoxilysin
KEGG ortholog K08644
Symbol: tetX
EC: 3.4.24.68

## Functional classification
KEGG Orthology (KO) > Brite Hierarchies > Protein families: metabolism > Peptidases and inhibitors
KEGG Orthology (KO) > Brite Hierarchies > Protein families: signaling and cellular processes > Bacterial toxins
Enzymes > 3. Hydrolases > 3.4  Acting on peptide bonds (peptidases) > 3.4.24  Metalloendopeptidases > 3.4.24.68  tentoxilysin
Peptidases and inhibitors > Metallo peptidases > Family M27
Bacterial toxins > Type III toxins: Intracellular toxins > Metalloprotease > Tetanus toxin (TeTx)

## References
Eisel U et al. Tetanus toxin: primary structure, expression in E. coli, and homology with botulinum toxins. EMBO J 5:2495-502 (1986) PMID:3536478
Humeau Y et al. How botulinum and tetanus neurotoxins block neurotransmitter release. Biochimie 82:427-46 (2000) doi:10.1016/S0300-9084(00)00216-9
